1-deoxy-D-xylulose 5-phosphate biosynthesis in Polaromonas sp. (strain JS666 / ATCC BAA-500)

Class: Metabolic intermediate biosynthesis

Sub-pathway: 1-deoxy-D-xylulose 5-phosphate from D-glyceraldehyde 3-phosphate and pyruvate
Step 1 of 1: 1-deoxy-D-xylulose-5-phosphate synthase, gene dxs (Bpro_1747), UniProt Q12CQ9, EC 2.2.1.7
  D-glyceraldehyde 3-phosphate + pyruvate + H(+) = 1-deoxy-D-xylulose 5-phosphate + CO2 [RHEA:12605]
  Cofactors: Mg(2+), thiamine diphosphate
  Function: Catalyzes the acyloin condensation reaction between C atoms 2 and 3 of pyruvate and glyceraldehyde 3-phosphate to yield 1-deoxy-D-xylulose-5-phosphate (DXP).
  Evidence for the pathway: by sequence model
